Vitamin B1/Thiamine Metabolism (SMP0002385, PW002486)

Organism: Saccharomyces cerevisiae
Category: Metabolite Pathway / Metabolic

Description:
The biosynthesis of thiamine begins with pyrithiamine reacting with thiaminase 2 resulting in the release of 4-Amino-5-hydroxymethyl-2-methylpyrimidine. The latter compound reacts with a hydroxymethylpyrimidine/phosphomethylpyrimidine kinase resulting in the release of 4-amino-2-methyl-5-phosphomethylpyrimidine. The latter compound reacts with a hydroxymethylpyrimidine/phosphomethylpyrimidine kinase resulting in the release of 2-Methyl-4-amino-5-hydroxymethylpyrimidine diphosphate. The latter compound reacts with 4-methyl-5-(2-phosphonooxyethyl)thiazole, a product of oxythiamine metabolism, through a Thiamine biosynthetic bifunctional enzyme resultin in the release of a Thiamine monophosphate. The latter compound is phosphatased through a acid phosphatase complex resulting in the release of thiamine. The latter compound is phosphorylated through a thiamin pyrophosphokinase resulting in the release of thiamine pyrophosphate.

Reactions and transport:
1. Water + oxythiamine => 4-methyl-5-(β-hydroxyethyl)thiazole + Hydrogen Ion + 5-(hydroxymethyl)-2-methyl-4(1H)-pyrimidinone; enzyme: hydroxymethylpyrimidine/phosphomethylpyrimidine kinase THI20 (THI20)
2. 4-methyl-5-(β-hydroxyethyl)thiazole + Adenosine triphosphate => Adenosine diphosphate + Hydrogen Ion + 4-methyl-5-(2-phosphonooxyethyl)thiazole; enzyme: Thiamine biosynthetic bifunctional enzyme (THI6)
3. Water + pyrithiamine + oxidized electron acceptor => 2-(2-methylpyridin-3-yl)ethanol + reduced electron acceptor + 4-Amino-5-hydroxymethyl-2-methylpyrimidine; enzyme: hydroxymethylpyrimidine/phosphomethylpyrimidine kinase THI20 (THI20); EC 2.7.1.49,2.7.4.7
4. 4-Amino-5-hydroxymethyl-2-methylpyrimidine + Adenosine triphosphate => Adenosine diphosphate + 4-amino-2-methyl-5-phosphomethylpyrimidine; enzyme: hydroxymethylpyrimidine/phosphomethylpyrimidine kinase (THI20, THI21); EC 2.7.1.49,2.7.4.7
5. 4-amino-2-methyl-5-phosphomethylpyrimidine + Adenosine triphosphate => Adenosine diphosphate + 2-Methyl-4-amino-5-hydroxymethylpyrimidine diphosphate; enzyme: hydroxymethylpyrimidine/phosphomethylpyrimidine kinase (THI20, THI21)
6. Hydrogen Ion + 4-methyl-5-(2-phosphonooxyethyl)thiazole + 2-Methyl-4-amino-5-hydroxymethylpyrimidine diphosphate => Thiamine monophosphate + Pyrophosphate; enzyme: Thiamine biosynthetic bifunctional enzyme (THI6); EC 2.5.1.3,2.7.1.50
7. Water + Thiamine monophosphate => Thiamine + Phosphate; enzyme: Acid phosphatases (PHO11, PHO5, PHO3, PHO12); EC 3.1.3.2
8. Thiamine + Adenosine triphosphate => Hydrogen Ion + Adenosine monophosphate + Thiamine pyrophosphate; enzyme: Thiamine pyrophosphokinase (THI80); EC 2.7.6.2

Proteins:
acid phosphatase PHO12 (PHO12, P38693); hydroxymethylpyrimidine/phosphomethylpyrimidine kinase THI20 (THI20, Q08224); Thiamine biosynthetic bifunctional enzyme (THI6, P41835); hydroxymethylpyrimidine/phosphomethylpyrimidine kinase THI21 (THI21, Q08975); Thiamine pyrophosphokinase (THI80, P35202); acid phosphatase PHO3 (PHO3, P24031); Repressible acid phosphatase (PHO5, P00635); Acid phosphatase PHO11 (PHO11, P35842)

Metabolites:
2-(2-methylpyridin-3-yl)ethanol; 2-Methyl-4-amino-5-hydroxymethylpyrimidine diphosphate; 4-Amino-5-hydroxymethyl-2-methylpyrimidine; 4-amino-2-methyl-5-phosphomethylpyrimidine; 4-methyl-5-(2-phosphonooxyethyl)thiazole; 4-methyl-5-(β-hydroxyethyl)thiazole; 5-(hydroxymethyl)-2-methyl-4(1H)-pyrimidinone; Adenosine diphosphate; Adenosine monophosphate; Adenosine triphosphate; Hydrogen Ion; Phosphate; Pyrophosphate; Thiamine; Thiamine monophosphate; Thiamine pyrophosphate; Water; oxidized electron acceptor; oxythiamine; pyrithiamine; reduced electron acceptor

References:
PMID 21904031, PMID 15967475, PMID 4591128, PMID 6373358, PMID 3027234, PMID 2407290, PMID 3305065, PMID 18161008, PMID 18028398, PMID 11435118, PMID 8394314, PMID 7982968, PMID 8789261, PMID 9169874, PMID 24374639, PMID 9169875, PMID 10383756, PMID 8091229, PMID 14562106